One subsystem of OptFlux repository model AraGEM, a genome-scale metabolic model of Arabidopsis thaliana: 1 reaction and 1 gene.

1. SUC1
   Sucrose_c [cytosol] => Sucrose_ext [external]
   Genes: SUC1 [AT1G71880] Closed in the default model.

Subsystem: Sucrose exported